Sirt6 (MGI:MGI:1354161)
GO-CAM causal activity model. Organism: Mus musculus.

Annotated activities:
- Sirt6 has chromatin binding [PMID 24105743]